Relations of Homo sapiens GAS6-DT in Comparative Toxicogenomics Database, through Pathway Commons

GAS6-DT is affected by BKM120 [PMID 36139627]; Didecyldimethylammonium [PMID 32763356]; aristolochic acid A [PMID 33212167]; benzo[a]pyrene [PMID 32234424]; methylisothiazolinone [PMID 31629900]; sotorasib [PMID 36139627]; trametinib [PMID 36139627].